Organism: Homo sapiens
Source: CollecTRI2
Regulator class: DNA-binding transcription factor
Content: signed links from curated resources and from text mining of abstracts (ExTRI2); counts in brackets are statements of an increase or a decrease

Activated targets (7):
- GPHA2 (glycoprotein hormone subunit alpha 2): ExTRI2; PMID 18321858
- BCL2L11 (BCL2 like 11): ExTRI2; PMID 27210502
- BAX (BCL2 associated X, apoptosis regulator): ExTRI2; PMID 8564971
- PTEN (phosphatase and tensin homolog): ExTRI2; PMID 27210502
- BCL2A1 (BCL2 related protein A1): ExTRI2; PMID 18321858
- ABCC2 (ATP binding cassette subfamily C member 2): ExTRI2; PMID 20127029
- PRKAA1 (protein kinase AMP-activated catalytic subunit alpha 1): ExTRI2 (2 up, 0 down); PMID 18321858

Repressed targets (7):
- ACHE (acetylcholinesterase (Yt blood group)): ExTRI2; PMID 34666020
- AXL (AXL receptor tyrosine kinase): ExTRI2; PMID 28404378
- CD4 (CD4 molecule): ExTRI2; PMID 29772712
- FCER2 (Fc epsilon receptor II): ExTRI2; PMID 16896156
- IL12B (interleukin 12B): ExTRI2; PMID 23762283
- MYC (MYC proto-oncogene, bHLH transcription factor): ExTRI2; PMID 30265997
- PTPN6 (protein tyrosine phosphatase non-receptor type 6): ExTRI2; PMID 34908073

Regulator: ZNF77 (zinc finger protein 77)
